Reaction catalysed:
- (2Z,4E)-2-aminomuconate + H2O = (3E)-2-oxohex-3-enedioate + NH4(+)
Rhea reactions: (2Z,4E)-2-aminomuconate + H2O = (3E)-2-oxohex-3-enedioate + NH4(+) (RHEA:20996)
Pathways recorded on its proteins:
- Xenobiotic degradation; nitrobenzene degradation (2)
- Xenobiotic degradation; 4-chloronitrobenzene degradation (1)

Swiss-Prot proteins (4 in 4 organisms):
- Comamonas testosteroni (Pseudomonas testosteroni): cnbH (Q38M35)
- Ectopseudomonas oleovorans (Pseudomonas oleovorans): P81593
- Pseudomonas fluorescens: nbaF (Q83V27)
- Pseudomonas sp: amnD (Q9KWS2)

This is EC 3.5.99.5, 2-aminomuconate deaminase.
Class: Hydrolases (EC 3.-.-.-) > Acting on carbon-nitrogen bonds, other than peptide bonds (EC 3.5.-.-) > In other compounds (EC 3.5.99.-)
Comments:
- 2-aminomuconate is an intermediate in the bacterial biodegradation of nitrobenzene.
- The enzyme has been isolated from several species, including Pseudomonas pseudocaligenes JS45, Pseudomonas fluorescens KU-7, Pseudomonas sp. AP3 and Burkholderia cenocepacia J2315.
- The reaction is spontaneous in acid conditions.
